RHEA:52864: an alpha-Neu5Ac-(2->3)-beta-D-Gal-(1->4)-beta-D-GlcNAc-(1->3)-beta-D-Gal-(1->4)-[alpha-L-Fuc-(1->3)]-beta-D-GlcNAc derivative + GDP-beta-L-fucose = an alpha-Neu5Ac-(2->3)-beta-D-Gal-(1->4)-[alpha-L-Fuc-(1->3)]-beta-D-GlcNAc-(1->3)-beta-D-Gal-(1->4)-[alpha-L-Fuc-(1->3)]-beta-D-GlcNAc derivative + GDP + H(+)

Participants:
- an alpha-Neu5Ac-(2->3)-beta-D-Gal-(1->4)-beta-D-GlcNAc-(1->3)-beta-D-Gal-(1->4)-[alpha-L-Fuc-(1->3)]-beta-D-GlcNAc derivative [N-acetyl-α-neuraminosyl-(2→3)-β-D-galactosyl-(1→4)-β-N-acetyl-D-glucosaminyl-(1→3)-β-D-galactosyl-(1→4)-[α-L-fucosyl-(1→3)]-N-acetyl-β-D-glucosaminide(1−)]: CHEBI:145343; formula C45H73N3O33R, charge -1; SMILES *O[C@@H]1O[C@H](CO)[C@@H](O[C@@H]2O[C@H](CO)[C@H](O)[C@H](O[C@@H]3O[C@H](CO)[C@@H](O[C@@H]4O[C@H](CO)[C@H](O)[C@H](O[C@]5(C(=O)[O-])C[C@H](O)[C@@H](NC(C)=O)[C@H]([C@H](O)[C@H](O)CO)O5)[C@H]4O)[C@H](O)[C@H]3NC(C)=O)[C@H]2O)[C@H](O[C@@H]2O[C@@H](C)[C@@H](O)[C@@H](O)[C@@H]2O)[C@H]1NC(C)=O
- GDP-beta-L-fucose [GDP-β-L-fucose(2−)]: CHEBI:57273; formula C16H23N5O15P2, charge -2; SMILES C[C@@H]1O[C@H](OP(=O)([O-])OP(=O)([O-])OC[C@H]2O[C@@H](n3cnc4c(=O)[nH]c(N)nc43)[C@H](O)[C@@H]2O)[C@@H](O)[C@H](O)[C@@H]1O
- an alpha-Neu5Ac-(2->3)-beta-D-Gal-(1->4)-[alpha-L-Fuc-(1->3)]-beta-D-GlcNAc-(1->3)-beta-D-Gal-(1->4)-[alpha-L-Fuc-(1->3)]-beta-D-GlcNAc derivative [N-acetyl-α-neuraminosyl-(2→3)-β-D-galactosyl-(1→4)-[α-L-fucosyl-(1→3)]-N-acetyl-β-D-glucosaminyl-(1→3)-β-D-galactosyl-(1→4)-[α-L-fucosyl-(1→3)]-N-acetyl-β-D-glucosaminide(1−)]: CHEBI:145342; formula C51H83N3O37R, charge -1; SMILES *O[C@@H]1O[C@H](CO)[C@@H](O[C@@H]2O[C@H](CO)[C@H](O)[C@H](O[C@@H]3O[C@H](CO)[C@@H](O[C@@H]4O[C@H](CO)[C@H](O)[C@H](O[C@]5(C(=O)[O-])C[C@H](O)[C@@H](NC(C)=O)[C@H]([C@H](O)[C@H](O)CO)O5)[C@H]4O)[C@H](O[C@@H]4O[C@@H](C)[C@@H](O)[C@@H](O)[C@@H]4O)[C@H]3NC(C)=O)[C@H]2O)[C@H](O[C@@H]2O[C@@H](C)[C@@H](O)[C@@H](O)[C@@H]2O)[C@H]1NC(C)=O
- GDP [GDP(3−)]: CHEBI:58189; formula C10H12N5O11P2, charge -3; SMILES Nc1nc2c(ncn2[C@@H]2O[C@H](COP(=O)([O-])OP(=O)([O-])[O-])[C@@H](O)[C@H]2O)c(=O)[nH]1
- H(+) [hydron]: CHEBI:15378; formula H, charge 1; SMILES [H+]
Reaction SMILES (left to right): *O[C@@H]1O[C@H](CO)[C@@H](O[C@@H]2O[C@H](CO)[C@H](O)[C@H](O[C@@H]3O[C@H](CO)[C@@H](O[C@@H]4O[C@H](CO)[C@H](O)[C@H](O[C@]5(C(=O)[O-])C[C@H](O)[C@@H](NC(C)=O)[C@]([H])([C@H](O)[C@H](O)CO)O5)[C@H]4O)[C@H](O)[C@H]3NC(C)=O)[C@H]2O)[C@H](O[C@@H]2O[C@@H](C)[C@@H](O)[C@@H](O)[C@@H]2O)[C@H]1NC(C)=O.C[C@@H]1O[C@H](OP(=O)([O-])OP(=O)([O-])OC[C@H]2O[C@@H](N3/C=N\C4=C3N=C(N)NC4=O)[C@H](O)[C@@H]2O)[C@@H](O)[C@H](O)[C@@H]1O>>*O[C@@H]1O[C@H](CO)[C@@H](O[C@@H]2O[C@H](CO)[C@H](O)[C@H](O[C@@H]3O[C@H](CO)[C@@H](O[C@@H]4O[C@H](CO)[C@H](O)[C@H](O[C@]5(C(=O)[O-])C[C@H](O)[C@@H](NC(C)=O)[C@]([H])([C@H](O)[C@H](O)CO)O5)[C@H]4O)[C@H](O[C@@H]4O[C@@H](C)[C@@H](O)[C@@H](O)[C@@H]4O)[C@H]3NC(C)=O)[C@H]2O)[C@H](O[C@@H]2O[C@@H](C)[C@@H](O)[C@@H](O)[C@@H]2O)[C@H]1NC(C)=O.NC1=NC2=C(N=CN2[C@@H]2O[C@H](COP(=O)([O-])OP(=O)([O-])[O-])[C@@H](O)[C@H]2O)C(=O)N1.[H+]
Status: approved, chemically balanced.
Cross-references: MetaCyc RXN-18261
Specific form of: an N-acetyl-alpha-neuraminyl-(2->3)-beta-D-galactosyl-(1->4)-N-acetyl-beta-D-glucosaminyl derivative + GDP-beta-L-fucose = an alpha-Neu5Ac-(2->3)-beta-D-Gal-(1->4)-[alpha-L-Fuc-(1->3)]-beta-D-GlcNAc derivative + GDP + H(+) (RHEA:56076)

Enzymes curated in Swiss-Prot (17 proteins, 8 organisms):
- Homo sapiens (Human): FUT3, 3-galactosyl-N-acetylglucosaminide 4-alpha-L-fucosyltransferase FUT3 (P21217; physiological direction left-to-right; experimental; PMID:29593094); FUT6, 4-galactosyl-N-acetylglucosaminide 3-alpha-L-fucosyltransferase FUT6 (P51993; physiological direction left-to-right; experimental; PMID:29593094); FUT5, 4-galactosyl-N-acetylglucosaminide 3-alpha-L-fucosyltransferase FUT5 (Q11128; physiological direction left-to-right; experimental; PMID:29593094); FUT7, Alpha-(1,3)-fucosyltransferase 7 (Q11130; physiological direction left-to-right; experimental; PMID:29593094, PMID:9499379)
- Bos taurus (Bovine): FUT7, Alpha-(1,3)-fucosyltransferase 7 (G3MZR2; physiological direction left-to-right; by similarity); FUT3, 3-galactosyl-N-acetylglucosaminide 4-alpha-L-fucosyltransferase FUT3 (Q11126; physiological direction left-to-right; by similarity)
- Gorilla gorilla gorilla (Western lowland gorilla): FUT6, 4-galactosyl-N-acetylglucosaminide 3-alpha-L-fucosyltransferase FUT6 (Q8HYJ6; physiological direction left-to-right; by similarity); FUT5, 4-galactosyl-N-acetylglucosaminide 3-alpha-L-fucosyltransferase FUT5 (Q8HYJ7; physiological direction left-to-right; by similarity)
- Hylobates lar (Lar gibbon) (White-handed gibbon): FUT5, 4-galactosyl-N-acetylglucosaminide 3-alpha-L-fucosyltransferase FUT5 (Q8HYJ3; physiological direction left-to-right; by similarity)
- Mus musculus (Mouse): Fut7, Alpha-(1,3)-fucosyltransferase 7 (Q11131; physiological direction left-to-right; by similarity)
- Pan troglodytes (Chimpanzee): FUT3, 3-galactosyl-N-acetylglucosaminide 4-alpha-L-fucosyltransferase FUT3 (O19058; physiological direction left-to-right; by similarity); FUT5, 4-galactosyl-N-acetylglucosaminide 3-alpha-L-fucosyltransferase FUT5 (P56433; physiological direction left-to-right; by similarity); FUT6, 4-galactosyl-N-acetylglucosaminide 3-alpha-L-fucosyltransferase FUT6 (P56434; physiological direction left-to-right; by similarity)
- Pongo pygmaeus (Bornean orangutan): FUT5, 4-galactosyl-N-acetylglucosaminide 3-alpha-L-fucosyltransferase FUT5 (Q8HYJ4; physiological direction left-to-right; by similarity); FUT3, 3-galactosyl-N-acetylglucosaminide 4-alpha-L-fucosyltransferase FUT3 (Q8HYJ5; physiological direction left-to-right; by similarity); FUT6, 4-galactosyl-N-acetylglucosaminide 3-alpha-L-fucosyltransferase FUT6 (Q9GKU6; physiological direction left-to-right; by similarity)
- Rattus norvegicus (Rat): Fut7, Alpha-(1,3)-fucosyltransferase 7 (Q712G6; physiological direction left-to-right; by similarity)

Literature: PMID:9499379
